Type: protein
Organism: Homo sapiens

Targets:
- [this protein] up-regulates the activity of ATF1 by binding. PMID 9671480
- [this protein] up-regulates the activity of CREB1 by binding. PMID 9671480
- [this protein] increases the expression of AFP by transcriptional regulation (indirect). PMID 7549116
- [this protein] increases the expression of AKR1C4 by transcriptional regulation (indirect). PMID 2044952
- [this protein] increases the expression of ALB by transcriptional regulation (indirect). PMID 1673926
- [this protein] increases the expression of FXYD2 by transcriptional regulation (indirect). PMID 19389850, PMID 24204001
- [this protein] increases the expression of UMOD by transcriptional regulation (indirect). PMID 18846391

Regulator: HNF1B
Identifier: P35680
Protein name: Hepatocyte nuclear factor 1-beta